An enzyme

## Reaction
* (2E,6E)-farnesyl diphosphate = (+)-eremophilene + diphosphate

## Reactions in KEGG
* trans,trans-Farnesyl diphosphate <=> (+)-Eremophilene + Diphosphate (R11829)

## Substrates
* (2E,6E)-farnesyl diphosphate

## Products
* (+)-eremophilene; diphosphate

Name of this enzyme: (+)-eremophilene synthase
EC 4.2.3.164
Class: Lyases > Carbon-oxygen lyases > Acting on phosphates
Systematic name: (2E,6E)-farnesyl-diphosphate diphosphate-lyase [cyclizing, (+)-eremophilene-forming]
Also called: STC3 (gene name); geoA (gene name)

## Comment
* The enzyme has been identified in the myxobacterium Sorangium cellulosum and in the fungus Fusarium fujikuroi.

## Orthologs
* (+)-eremophilene synthase (geoA, K22979)
* (+)-eremophilene synthase (STC3, K22978)

## History
* EC 4.2.3.164 created 2017

## References
* Schifrin A et al. Characterization of the gene cluster CYP264B1-geoA from Sorangium cellulosum So ce56: biosynthesis of (+)-eremophilene and its hydroxylation. Chembiochem 16:337-44 (2015) PMID:25504914
* Burkhardt I et al. Mechanistic Characterisation of Two Sesquiterpene Cyclases from the Plant Pathogenic Fungus Fusarium fujikuroi. Angew Chem Int Ed Engl 55:8748-51 (2016) PMID:27294564
